# CRL3 E3 ubiquitin ligase complex, KLHL26 variant
Organism: Homo sapiens
Complex Portal accession: CPX-8130
Also called: BCR E3 ubiquitin ligase complex, KLHL26 variant; CRL3-KLHL26 complex
Assembly: Heterohexamer

E3 ubiquitin ligase which catalyzes the transfer of ubiquitin from an E2 enzyme to a substrate bound to a substrate receptor by promoting the formation of an isopeptide bond between the Ub carboxy-terminus and specific lysine side chains on the substrate.

Properties: The cullin protein (CUL3) acts as an assembly factor that provides a scaffold for assembly of a RING box-domain protein (RBX1) and a BTB (Bric-a-brac, Tramtrack, and Broad) domain-containing proteins as substrate receptor. The BTB adaptor domain dimerizes and recruits two CUL3 subunits into the CRL3 complex via an 8 amino acid N-terminal extension sequence of CUL3 which enables binding to the 3-box, a two-helix extension of the BTB domain, in a hydrophobic groove centrally located between the BTB and BACK domains of the adaptor. The BTB-containing proteins typically host a second protein-protein interaction domain, so that a single subunit functions as both adaptor and substrate-recognition module.

Gene Ontology: Cul3-RING ubiquitin ligase complex (GO:0031463); ubiquitin protein ligase activity (GO:0061630); proteasome-mediated ubiquitin-dependent protein catabolic process (GO:0043161); ubiquitin binding (GO:0043130)

Components:
RBX1 (E3 ubiquitin-protein ligase RBX1, UniProt P62877), 2 copies
CUL3 (Cullin-3, UniProt Q13618), 2 copies
KLHL26 (Kelch-like protein 26, UniProt Q53HC5), 2 copies

EC: 2.3.2.32
Reactome: R-HSA-976101
Evidence: biological system reconstruction evidence based on inference from background scientific knowledge used in manual assertion (ECO:0005547)
References: PMID 35580799, PMID 24959344, PMID 29249570